Complex: Protein geranylgeranyltransferase type II complex
Organism: Mus musculus
Complex Portal accession: CPX-2920
Also called: Geranylgeranyl transferase type-2 complex; Geranylgeranyl transferase type II complex; GGTase-II complex; GGTaseII complex; PGGT complex; PGGTase-II complex; RAS proteins geranylgeranyltransferase complex; Type II protein geranyl-geranyltransferase complex; Rab-protein geranylgeranyltransferase complex; Type 2 protein geranyl-geranyltransferase complex; component B complex; Rabggta-Rabggtb complex; Rabggta-Rabggtb heterodimer; PGTA-PGTB2 complex
Assembly: Heterodimer

Catalyzes the transfer of a 20-hydrocarbon geranyl-geranyl moiety from geranyl-geranyl pyrophosphate to a Rab protein having the C-terminal sequence -XXCC, -XCXC and -CCXX , where both cysteines may become modified. Requires both Zn2+ and Mg2+ for maximal activity. Associates with an accessory protein Rep (Rab escort protein).

Properties: Consists of an alpha and a beta subunit.

Gene Ontology: zinc ion binding (GO:0008270); Rab geranylgeranyltransferase activity (GO:0004663); Rab-protein geranylgeranyltransferase complex (GO:0005968)

Components:
- Rabggtb (Geranylgeranyl transferase type-2 subunit beta, UniProt P53612), 1 copy
- Rabggta (Geranylgeranyl transferase type-2 subunit alpha, UniProt Q9JHK4), 1 copy

EC: 2.5.1.60
Rhea reactions: RHEA:21240
Evidence: biological system reconstruction evidence based on orthology evidence used in manual assertion (ECO:0005544)
References: PMID 12702202